TUSC3 (Homo sapiens): relations recorded in Recon X
The pairs below are inferred automatically from reactions and complexes. Any citations are for those, not for the pair itself.

TUSC3 catalyses a step that follows the step catalysed by ALDH1B1 [PMID 7180843, 10453733, 11047755, 19185523, 19185524]; ALDH2 [PMID 7180843, 10453733, 11047755, 19185523, 19185524]; ALDH3A2 [PMID 7180843, 10453733, 11047755, 19185523, 19185524]; ALDH7A1 [PMID 7180843, 10453733, 11047755, 19185523, 19185524]; ALDH9A1 [PMID 7180843, 10453733, 11047755, 19185523, 19185524]; CFAP410 [PMID 340460, 2115809, 2923620, 3338458, 7180843, 8401296 and 8 more]; COQ3 [PMID 1965190, 7180843, 7380842, 10777520, 11051212, 19185523 and 1 more]; ENTPD1 [PMID 3081514, 7180843, 19185523, 19185524]; ENTPD3 [PMID 3081514, 7180843, 19185523, 19185524]; ENTPD8 [PMID 3081514, 7180843, 19185523, 19185524]; LEFTY1 [PMID 3597357, 7180843, 9214289, 19185523, 19185524]; MARK1 [PMID 340460, 2115809, 2923620, 3338458, 7180843, 8401296 and 8 more]; PFKL [PMID 340460, 2115809, 2923620, 3338458, 7180843, 8401296 and 8 more]; PFKM [PMID 340460, 2115809, 2923620, 3338458, 7180843, 8401296 and 8 more]; PFKP [PMID 340460, 2115809, 2923620, 3338458, 7180843, 8401296 and 8 more]; PYCR1 [PMID 3597357, 7180843, 9214289, 19185523, 19185524]; PYCR2 [PMID 3597357, 7180843, 9214289, 19185523, 19185524]; PYCR3 [PMID 3597357, 7180843, 9214289, 19185523, 19185524]; VNN1 [PMID 7180843, 10453733, 11047755, 19185523, 19185524]; VNN2 [PMID 7180843, 10453733, 11047755, 19185523, 19185524]; VNN3P [PMID 7180843, 10453733, 11047755, 19185523, 19185524].
TUSC3 catalyses a step that precedes the step catalysed by ALDH1B1 [PMID 7180843, 10453733, 11047755, 19185523, 19185524]; ALDH2 [PMID 7180843, 10453733, 11047755, 19185523, 19185524]; ALDH3A2 [PMID 7180843, 10453733, 11047755, 19185523, 19185524]; ALDH7A1 [PMID 7180843, 10453733, 11047755, 19185523, 19185524]; ALDH9A1 [PMID 7180843, 10453733, 11047755, 19185523, 19185524]; CFAP410 [PMID 340460, 2115809, 2923620, 3338458, 7180843, 8401296 and 8 more]; ENTPD1 [PMID 3081514, 7180843, 19185523, 19185524]; ENTPD3 [PMID 3081514, 7180843, 19185523, 19185524]; ENTPD8 [PMID 3081514, 7180843, 19185523, 19185524]; LEFTY1 [PMID 3597357, 7180843, 9214289, 19185523, 19185524]; MARK1 [PMID 340460, 2115809, 2923620, 3338458, 7180843, 8401296 and 8 more]; PFKL [PMID 340460, 2115809, 2923620, 3338458, 7180843, 8401296 and 8 more]; PFKM [PMID 340460, 2115809, 2923620, 3338458, 7180843, 8401296 and 8 more]; PFKP [PMID 340460, 2115809, 2923620, 3338458, 7180843, 8401296 and 8 more]; PYCR1 [PMID 3597357, 7180843, 9214289, 19185523, 19185524]; PYCR2 [PMID 3597357, 7180843, 9214289, 19185523, 19185524]; PYCR3 [PMID 3597357, 7180843, 9214289, 19185523, 19185524]; VNN1 [PMID 7180843, 10453733, 11047755, 19185523, 19185524]; VNN2 [PMID 7180843, 10453733, 11047755, 19185523, 19185524]; VNN3P [PMID 7180843, 10453733, 11047755, 19185523, 19185524].
TUSC3 controls consumption of coenzyme Q10 [PMID 7180843, 19185523, 19185524].
TUSC3 controls production of ubiquinol-10 [PMID 7180843, 19185523, 19185524].
TUSC3 is in a complex with NDUFA1; NDUFA10; NDUFA11; NDUFA12; NDUFA13; NDUFA2; NDUFA3; NDUFA4; NDUFA5; NDUFA6; NDUFA7; NDUFA8; NDUFA9; NDUFAB1; NDUFB1; NDUFB10; NDUFB2; NDUFB3; NDUFB4; NDUFB5; NDUFB6; NDUFB7; NDUFB8; NDUFB9; NDUFC1.
TUSC3 is in a complex with NDUFC2; NDUFS1; NDUFS2; NDUFS3; NDUFS4; NDUFS5; NDUFS6; NDUFS7; NDUFS8; NDUFV1; NDUFV2; NDUFV3.